Pathway: L-methionine biosynthesis via salvage pathway
Organism: Synechococcus sp. (strain ATCC 27144 / PCC 6301 / SAUG 1402/1) (Anacystis nidulans)

Class: Amino-acid biosynthesis

Sub-pathway: L-methionine from S-methyl-5-thio-alpha-D-ribose 1-phosphate
Step 1 of 6: Methylthioribose-1-phosphate isomerase, gene mtnA (syc2104_d), UniProt Q5N076, EC 5.3.1.23
  5-(methylsulfanyl)-alpha-D-ribose 1-phosphate = 5-(methylsulfanyl)-D-ribulose 1-phosphate [RHEA:19989]
  Function: Catalyzes the interconversion of methylthioribose-1-phosphate (MTR-1-P) into methylthioribulose-1-phosphate (MTRu-1-P).
  Evidence for the pathway: by sequence model
Step 3 of 6: Enolase-phosphatase E1, gene mtnC (syc2102_c), UniProt Q5N078, EC 3.1.3.77
  5-methylsulfanyl-2,3-dioxopentyl phosphate + H2O = 1,2-dihydroxy-5-(methylsulfanyl)pent-1-en-3-one + phosphate [RHEA:21700]
  Cofactors: Mg(2+)
  Evidence for the pathway: by sequence model
Step 4 of 6: Enolase-phosphatase E1, gene mtnC (syc2102_c), UniProt Q5N078, EC 3.1.3.77
  5-methylsulfanyl-2,3-dioxopentyl phosphate + H2O = 1,2-dihydroxy-5-(methylsulfanyl)pent-1-en-3-one + phosphate [RHEA:21700]
  Cofactors: Mg(2+)
  Function: Bifunctional enzyme that catalyzes the enolization of 2,3-diketo-5-methylthiopentyl-1-phosphate (DK-MTP-1-P) into the intermediate 2-hydroxy-3-keto-5-methylthiopentenyl-1-phosphate (HK-MTPenyl-1-P), which is then dephosphorylated to form the acireductone 1,2-dihydroxy-3-keto-5-methylthiopentene (DHK-MTPene).
  Evidence for the pathway: by sequence model
Step 5 of 6: Acireductone dioxygenase, gene mtnD (syc0916_c), UniProt Q5N3L4, EC 1.13.11.54, 1.13.11.53
  1,2-dihydroxy-5-(methylsulfanyl)pent-1-en-3-one + O2 = 3-(methylsulfanyl)propanoate + CO + formate + 2 H(+) [RHEA:14161]
  1,2-dihydroxy-5-(methylsulfanyl)pent-1-en-3-one + O2 = 4-methylsulfanyl-2-oxobutanoate + formate + 2 H(+) [RHEA:24504]
  Cofactors: Fe(2+), Ni(2+)
  Evidence for the pathway: by sequence model
